Reaction: CMP (MNXM1103302) + (Gal)1(GlcNAc)1(Neu5Ac)1 (MNXM173996) = CMP-N-acetyl-beta-neuraminate (MNXM1103953) + N-acetyllactosamine (MNXM729847)
Not balanced or not checked.

The same reaction in each source database:
- ModelSEED: CMP-N-acetylneuraminate + N-Acetyllactosamine = CMP + (Gal)1(GlcNAc)1(Neu5Ac)1

Names: CMP-N-acetylneuraminate:beta-D-galactosyl-1,4-N-acetyl-beta-D-glucosamine alpha-2,6-N-acetylneuraminyltransferase

Source identifiers: ModelSEED rxn39641
MetaNetX MNXR183105
